Curated chemical-gene interactions, Comparative Toxicogenomics Database
Organism: Homo sapiens

Effects on cell and tissue processes:
- the compound results in increased vasoconstriction, in Fingers, Blood Vessels (PMID 2551695)
- Nifedipine inhibits the reaction [the compound results in increased vasoconstriction], in Fingers, Blood Vessels (PMID 2551695)

Compound: azepexole (MeSH C015603)
